niguldipine
Rattus norvegicus, Comparative Toxicogenomics Database, MeSH C054074

Effects on cell and tissue processes:
- niguldipine results in increased negative regulation of cell population proliferation, in Kidney, Epithelial Cells, Cell Line (PMID 32522578)
